Digitoxin
Sus scrofa, Comparative Toxicogenomics Database, MeSH D004074

Digitoxin results in decreased activity of protein:
- ATP1A1 (PMID 28438630)

Digitoxin results in decreased cleavage of protein:
- CASP3 (PMID 28438630)

Effects on cell and tissue processes:
- Digitoxin results in decreased induction by virus of host apoptotic process, in Testis, Epithelial Cells, Cell Line (PMID 28438630)
- Digitoxin results in decreased positive regulation of viral life cycle, in Testis, Epithelial Cells, Cell Line (PMID 28438630)
